Complex: mRNA cleavage factor I(m) complex, CPSF7 variant
Organism: Homo sapiens
Complex Portal accession: CPX-951
Also called: CFIm25/CFIm59 complex
Assembly: Heterotetramer

Required for the post-transcriptional cleavage of 3' mRNA as part of its maturation process. Recognises and binds auxiliary UGUA sequence elements localized near the cleavage and polyadenylation signals in the 3'-untranslated region of pre-mRNAs and appears to determine which is the terminal exon. Recruits additional complexes which promote RNA looping.

Properties: The NUDT21 dimer is clasped on opposite sides by two CPFS7 RNA recognition motif (RRM) domains. Each NUDT21 subunit binds one UGUA element and may act to facilitate looping of the intervening RNA between two UGUA elements

Gene Ontology: mRNA cleavage factor complex (GO:0005849); mRNA 3'-end processing (GO:0031124); mRNA 3'-UTR AU-rich region binding (GO:0035925)

Components:
- NUDT21 (Cleavage and polyadenylation specificity factor subunit 5, UniProt O43809), 2 copies
- CPSF7 (Cleavage and polyadenylation specificity factor subunit 7, UniProt Q8N684), 2 copies

PDB structures: 3bho, 2cl3, 2j8q, 3bap, 3mdg, 3mdi, 3n9u
Evidence: physical interaction evidence used in manual assertion (ECO:0000353); intact:EBI-10504594
References: PMID 18445629, PMID 21295486, PMID 20695905